MNXR121447: reaction in the MetaNetX namespace

Reaction: 4 MnO2 + 8 H(+) = 4 Mn(2+) + 2 H2O2 + O2 + 2 H2O
Mass and charge balanced.
Compounds:
- MnO2 (MNXM12197; chebi:136511), MnO2, charge 0, SMILES O=[Mn]=O
- H(+) (MNXM1; mnx:PROTON), H, charge 1, SMILES [H+]
- Mn(2+) (MNXM2255; chebi:29035), Mn, charge 2, SMILES [Mn+2]
- H2O2 (MNXM732620; chebi:16240), H2O2, charge 0, SMILES [H]OO[H]
- O2 (MNXM735438; chebi:15379), O2, charge 0, SMILES O=O
- H2O (WATER; mnx:WATER), H2O, charge 0, SMILES [H]O[H]
EC numbers: 1.11.1.M1

The same reaction in each source database:
- MetaCyc RXN-18155: 4 Mn2+ + 2 hydrogen peroxide + dioxygen + 2 H2O => 4 MnIVO2 + 8 H+
- ModelSEED rxn40553: 2 H2O + O2 + 2 H2O2 + 4 Mn2+ = 8 H+ + 4 Manganese(IV) oxide
